CMAS (Homo sapiens): relations recorded in Comparative Toxicogenomics Database

CMAS controls production of CMP-N-acetyl-beta-neuraminic acid [PMID 27380425]; ManNAc [PMID 27380425]; N-Acetylneuraminic Acid analog [PMID 27380425]; N-acetylmannosamine [PMID 27380425]; Neu5Ac [PMID 27380425].
CMAS is affected by (-)-epigallocatechin 3-gallate [PMID 22079256]; 4,4'-sulfonyldiphenol [PMID 34186270]; Lactic Acid [PMID 30851411]; N(alpha)-methyl-L-tryptophan [PMID 31054353]; all-trans-retinoic acid [PMID 21934132]; aristolochic acid A [PMID 33212167]; cobalt dichloride [PMID 19376846]; dicrotophos [PMID 28302478]; ivermectin [PMID 32959892]; perfluorooctane-1-sulfonic acid [PMID 25812627]; perfluorooctanoic acid [PMID 25812627]; potassium chromate [PMID 22079256]; urethane [PMID 28818685]; valproic acid [PMID 23179753, 29501571].